5'-deoxyinosine (cpd34198) in ModelSEED biochemistry

formula C10H12N4O4, charge 0, mass 252.229; SMILES C[C@H]1O[C@@H](n2cnc3c(=O)[nH]cnc32)[C@H](O)[C@@H]1O; InChIKey IPJDTNIZLKTLEU-KQYNXXCUSA-N

MetaCyc CPD-16806; ChEBI 82775

Formed in:
- H2O + H+ + 5'-Deoxyadenosine => NH3 + 5'-deoxyinosine (rxn44560, EC 3.5.4.41)
Consumed in:
- Phosphate + 5'-deoxyinosine <=> HYXN + 5-Deoxyribose-1-phosphate (rxn51719)